Carnitine metabolism in Escherichia fergusonii (strain ATCC 35469 / DSM 13698 / CCUG 18766 / IAM 14443 / JCM 21226 / LMG 7866 / NBRC 102419 / NCTC 12128 / CDC 0568-73)

Class: Amine and polyamine metabolism

Member: Crotonobetainyl-CoA reductase, gene caiA (EFER_0047), UniProt B7LWN0, EC 1.3.8.13
  4-(trimethylamino)butanoyl-CoA + oxidized [electron-transfer flavoprotein] + H(+) = crotonobetainyl-CoA + reduced [electron-transfer flavoprotein] [RHEA:51584]
  Cofactors: FAD
  Location: Cytoplasm
  Function: Catalyzes the reduction of crotonobetainyl-CoA to gamma-butyrobetainyl-CoA.
  Evidence for the pathway: by sequence model
Member: L-carnitine CoA-transferase, gene caiB (EFER_0046), UniProt B7LWM9, EC 2.8.3.21
  crotonobetainyl-CoA + (R)-carnitine = crotonobetaine + (R)-carnitinyl-CoA [RHEA:28526]
  4-(trimethylamino)butanoyl-CoA + (R)-carnitine = (R)-carnitinyl-CoA + 4-(trimethylamino)butanoate [RHEA:28418]
  Location: Cytoplasm
  Evidence for the pathway: by sequence model
Member: Crotonobetaine/carnitine--CoA ligase, gene caiC (EFER_0045), UniProt B7LWM8, EC 6.2.1.48
  4-(trimethylamino)butanoate + ATP + CoA = 4-(trimethylamino)butanoyl-CoA + AMP + diphosphate [RHEA:55960]
  crotonobetaine + ATP + CoA = crotonobetainyl-CoA + AMP + diphosphate [RHEA:30079]
  (R)-carnitine + ATP + CoA = (R)-carnitinyl-CoA + AMP + diphosphate [RHEA:28514]
  Evidence for the pathway: by sequence model
Member: Carnitine operon protein CaiE, gene caiE (EFER_0043), UniProt B7LWM6
  Function: Overproduction of CaiE stimulates the activity of CaiB and CaiD.
  Evidence for the pathway: by sequence model
Member: L-carnitine/gamma-butyrobetaine antiporter, gene caiT (EFER_0048), UniProt B7LWN1
  4-(trimethylamino)butanoate(in) + (R)-carnitine(out) = 4-(trimethylamino)butanoate(out) + (R)-carnitine(in) [RHEA:29427]
  Location: Cell inner membrane; Multi-pass membrane protein
  Evidence for the pathway: by sequence model
Member: Protein FixA, gene fixA (EFER_0049), UniProt B7LWN2
  Function: Required for anaerobic carnitine reduction. May bring reductant to CaiA.
  Evidence for the pathway: by sequence model
Member: Protein FixB, gene fixB (EFER_0050), UniProt B7LWN3
  Function: Required for anaerobic carnitine reduction. May bring reductant to CaiA.
  Evidence for the pathway: by sequence model
